noribogaine
organism not stated, Comparative Toxicogenomics Database, MeSH C094385

Noribogaine binds to protein:
- OPRK1 (PMID 9668680)
